MNXR200053: reaction in the MetaNetX namespace

Reaction: prostaglandin D1 = 13,14-dihydro-15-oxo-prostaglandin E1
Mass and charge balanced.
Compounds:
- prostaglandin D1 (MNXM740252; chebi:79010), C20H33O5, charge -1, SMILES CCCCC[C@H](O)/C=C/[C@H]1C(=O)C[C@H](O)[C@@H]1CCCCCCC(=O)[O-]
- 13,14-dihydro-15-oxo-prostaglandin E1 (MNXM9690; chebi:133408), C20H33O5, charge -1, SMILES CCCCCC(=O)CC[C@H]1[C@H](O)CC(=O)[C@@H]1CCCCCCC(=O)[O-]

The same reaction in each source database:
- MetaCyc RXN-23449: prostaglandin D1 => 15-dehydro-13,14-dihydro-prostaglandin E1
